Inhibition of mitochondrial electron transport chain (ETC) complexes leading to kidney toxicity
Homo sapiens pathway, WikiPathways WP5708
Classified as: kidney disease pathway; kidney tubule cell

Molecular Adverse Outcome Pathway for AOP 437, "Inhibition of mitochondrial electron transport chain (ETC) complexes leading to kidney toxicity". Key Event nodes and the relationships between them are from AOP-Wiki RDF 97191db (2026-08-01); the green pathway nodes are the molecular pathways mapped to each Key Event and approved in the molAOP Builder (snapshot 2026-08-13).

How the pathway is wired (the order is not curated; it follows the arrows of the diagram):
1. KE105: Inhibition, Mitochondrial Electron Transport Chain Complexes is linked to [Electron transport chain: OXPHOS system in mitochondria]
2. KE105: Inhibition, Mitochondrial Electron Transport Chain Complexes -> KE1392: Increase, Oxidative Stress
3. KE1392: Increase, Oxidative Stress is linked to [Oxidative damage response]
4. KE1392: Increase, Oxidative Stress is linked to [Oxidative stress response]
5. KE1392: Increase, Oxidative Stress is linked to [Molecular pathway for oxidative stress]
6. KE1392: Increase, Oxidative Stress -> KE177: Increase, Mitochondrial dysfunction
7. KE177: Increase, Mitochondrial dysfunction is linked to [Electron transport chain: OXPHOS system in mitochondria]
8. KE177: Increase, Mitochondrial dysfunction is linked to [Mitochondrial complex I assembly model OXPHOS system]
9. KE177: Increase, Mitochondrial dysfunction is linked to [Mitochondrial beta-oxidation]
10. KE177: Increase, Mitochondrial dysfunction is linked to [Mitochondrial carrier deficiency associated with shuttle disturbances]
11. KE177: Increase, Mitochondrial dysfunction is linked to [Oxidative phosphorylation]
12. KE177: Increase, Mitochondrial dysfunction is linked to [TCA cycle (aka Krebs or citric acid cycle)]
13. KE177: Increase, Mitochondrial dysfunction -> KE709: Increase, Cytotoxicity (renal tubular cell)
14. KE709: Increase, Cytotoxicity (renal tubular cell) is linked to [Apoptosis modulation and signaling]
15. KE709: Increase, Cytotoxicity (renal tubular cell) is linked to [Host-pathogen interaction of human coronaviruses - apoptosis]
16. KE709: Increase, Cytotoxicity (renal tubular cell) -> KE814: Occurrence, Kidney toxicity

Linked pathways: Apoptosis modulation and signaling; Molecular pathway for oxidative stress; Electron transport chain: OXPHOS system in mitochondria; Oxidative phosphorylation; Mitochondrial complex I assembly model OXPHOS system; Host-pathogen interaction of human coronaviruses - apoptosis; Oxidative stress response; Mitochondrial carrier deficiency associated with shuttle disturbances; TCA cycle (aka Krebs or citric acid cycle); Mitochondrial beta-oxidation; Oxidative damage response
Notes on components:
- [Apoptosis modulation and signaling]: molAOP Builder mapping: high confidence, responsive connection; assessment relationship=responsive, basis=likely, specificity=includes, coverage=keysteps; approved 2026-08-11T11:47:32.632106
- [Molecular pathway for oxidative stress]: molAOP Builder mapping: high confidence, other connection; assessment relationship=None, basis=None, specificity=None, coverage=None; approved 2026-03-03T08:48:52.213466
- [Electron transport chain: OXPHOS system in mitochondria]: molAOP Builder mapping: high confidence, causative connection; assessment relationship=None, basis=None, specificity=None, coverage=None; approved 2026-03-01T12:25:21.759903
- [Oxidative phosphorylation]: molAOP Builder mapping: high confidence, other connection; assessment relationship=None, basis=None, specificity=None, coverage=None; approved 2026-07-23T09:05:45.158003
- [Mitochondrial complex I assembly model OXPHOS system]: molAOP Builder mapping: high confidence, responsive connection; assessment relationship=None, basis=None, specificity=None, coverage=None; approved 2026-07-29T17:45:03.200664
- [Electron transport chain: OXPHOS system in mitochondria]: molAOP Builder mapping: high confidence, other connection; assessment relationship=bidirectional, basis=known, specificity=includes, coverage=keysteps; approved 2026-07-29T16:51:24.932272
- [Host-pathogen interaction of human coronaviruses - apoptosis]: molAOP Builder mapping: medium confidence, responsive connection; assessment relationship=None, basis=None, specificity=None, coverage=None; approved 2026-02-25T12:29:07.474042
- [Oxidative stress response]: molAOP Builder mapping: high confidence, responsive connection; assessment relationship=None, basis=None, specificity=None, coverage=None; approved 2026-03-03T11:59:04.831564
- [Mitochondrial carrier deficiency associated with shuttle disturbances]: molAOP Builder mapping: medium confidence, causative connection; assessment relationship=None, basis=None, specificity=None, coverage=None; approved 2026-03-01T12:25:08.715823
- [TCA cycle (aka Krebs or citric acid cycle)]: molAOP Builder mapping: medium confidence, undefined connection; assessment relationship=None, basis=None, specificity=None, coverage=None; approved 2026-05-11T18:32:08.534730
- [Mitochondrial beta-oxidation]: molAOP Builder mapping: medium confidence, undefined connection; assessment relationship=None, basis=None, specificity=None, coverage=None; approved 2026-05-11T18:35:50.387531
- [Oxidative damage response]: molAOP Builder mapping: high confidence, responsive connection; assessment relationship=responsive, basis=known, specificity=includes, coverage=minor; approved 2026-07-29T16:47:55.081287
References:
- Martens M et al. (2022) Providing Adverse Outcome Pathways from the AOP-Wiki in a Semantic Web Format to Increase Usability and Accessibility of the Content Appl In Vitro Toxicol. PMID 35388368
- Martens M et al. (2018) Introducing WikiPathways as a Data-Source to Support Adverse Outcome Pathways for Regulatory Risk Assessment of Chemicals and Nanomaterials Front Genet. PMID 30622555